E3 ubiquitin ligase: PINK1 (PTEN induced kinase 1)
Species: Homo sapiens
Database: UbiBrowser, known E3 ligase substrates
Description: E3 family: Other

Substrates (1):
- VDAC1 (voltage dependent anion channel 1): Here, we demonstrate that VDAC1 can be either mono- or polyubiquitinated by Parkin in a PINK1-dependent manner; PMID 32047033
